# ZHANG_PKL_UNICONAZOLE_DN

Organism: Arabidopsis thaliana
Source: PlantGSEA

Decrease of effect of pkl and of uniconazole on transcript level of gene. (Table S 5 PubmedID:18539592)

CHD3 proteins are atP-dependent chromatin remodelers that contribute to repression of developmentally regulated genes in both animal and plant systems. In animals, this repression has been linked to a multi-subunit complex, Mi-2/NuRD, whose constituents include a CHD3 protein, a histone deacetylase, and a methyl-CpG-binding domain protein. In Arabidopsis, PICKLE (PKL) codes for a CHD3 protein that acts during germination to repress expression of seed-associated genes. Repression of seed-associated traits is promoted in pkl seedlings by the plant growth regulator gibberellin (GA). We undertook a microarray analysis to determine how PKL and GA act to promote the transition from seed to seedling. We found that PKL and GA act in separate pathways to repress expression of seed-specific genes. Comparison of genomic Datasets revealed that PKL-dependent genes are enriched for trimethylation of histone H3 lysine 27 (H3K27me3), a repressive epigenetic mark. Chromatin immunoprecipitation studies demonstrate that PKL promotes H3K27me3 in both germinating seedlings and in adult plants but do not identify a connection between PKL-dependent expression and acetylation levels. Taken together, our analyses illuminate a new pathway by which CHD3 remodelers contribute to repression in eukaryotes.

Genes (167):
AAP6, ABI4, AGP9, ASE2, AST91, AT1G04340, AT1G04680, AT1G06450, AT1G08590, AT1G09160, AT1G12080, AT1G13730, AT1G18090, AT1G29080, AT1G61260, AT1G63660, AT1G66260, AT1G67060, AT1G69526, AT1G71695, AT1G72070, AT1G80280, AT2G03980, AT2G04570, AT2G14060,
AT2G16630, AT2G17280, AT2G19880, AT2G37690, AT2G39020, AT2G40290, AT2G42710, AT2G42990, AT3G05100, AT3G05600, AT3G07010, AT3G10720, AT3G15480, AT3G15680, AT3G19360, AT3G22060, AT3G22540, AT3G23300, AT3G23620, AT3G23750, AT3G27400, AT3G48460, AT3G53250, AT4G02400, AT4G14360,
AT4G16230, AT4G18970, AT4G22560, AT4G25830, AT4G26210, AT4G29020, AT4G30450, AT4G32140, AT4G38710, AT5G11240, AT5G13100, AT5G15640, AT5G16590, AT5G20000, AT5G24570, AT5G42420, AT5G43960, AT5G46940, AT5G48900, AT5G51440, AT5G60710, AT5G64030, ATRZ-1A, AUX1, BGLU40,
BTR1L, BXL2, BZIP61, CCH, CER1, CER2, CER3, CNX1, COBL7, CRT1b, CSLA02, CYCP1;1, CYP77B1, CYP86A8, CYTC-2, DIN10, EIF2 GAMMA, EIF4A-III, ELP, ERD3, ERF8, ETC1, EXO, EXPA1, FIB2,
FLA1, FUM2, FYPP1, G1, GPAT8, GPDHC1, GR-RBP3, HB31, HLS1, Hop1, Hop2, Hsp70-15, HSP81-2, HTA13, HTB1, HTH, J2, KCS19, KCS8, LSP1, LTL1, MCM2, MCM4, MLP28, MOS4,
MSRB9, NAP1;2, NMT1, NOP56, PAP17, PATL1, PATL2, PCNA1, PDIL5-2, PDIL5-4, PHO1, PIP1C, PME44, PRA1.B6, PRL, PRMT11, PUX5, QS, RBL, RCI2B, RH1, RID2, RPA32B, RPSAb, scpl44,
scpl48, sks4, sks5, SKS6, THE1, TK1a, TUA2, TUB8, UBC14, UBP8, UMAMIT30, UXS1, VDAC2, WIH1, XTH16, XTH31, YAB5

Authors: Liming Lai and Xijin Ge
Collection: Literature
